hydroxymethylpyrimidine salvage

Organism: Arabidopsis thaliana
Source: AraCyc PMN 17

Identifier: PWY-6910
Pathway class: Thiamine Salvage
Linked pathways: 4-amino-2-methyl-5-pyrimidinemethanol -> salvage; thiamine -> salvage
References: PMID 17618314, 18054064, 15326535

Summary:
Supporting evidence for this pathway in Arabidopsis thaliana col: This pathway is on the list of Accept-If-Predicted Pathways (AIPP) generated for the COMET project, which includes pathways that are present widely throughout the plant kingdom. The AIPP list contains pathways that are automatically accepted if they are predicted for any plant species database. However, AIPP pathways are not automatically imported into databases if they are not predicted by the Pathologic program. Summary from MetaCyc: General Background Thiamin diphosphate, also known as vitamin B1, is known to play a fundamental role in energy metabolism. It is an essential cofactor for a variety of enzymes such as transketolase, pyruvate dehydrogenase, pyruvate decarboxylase, and α-ketoglutarate dehydrogenase [PMID 15326535]. Its discovery followed from the original early research on the anti-beriberi factor found in rice bran. Beriberi, a neurological disease, was particularly prevalent in Asia, where the refining of rice resulted in the removal of the thiamin-containing husk. Thiamin is synthesized de novo by microorganisms, plants and some lower eukaryotes (e.g. Plasmodium), but not by higher eukaryotes, which must obtain it through their diet. About This Pathway Since the de novo biosynthesis of thiamine pyrophosphate is a very complex process, many organisms possess various salvage pathways thart enable them to rescue thiamin fragments obtained from the environment. This pathway describes the salvage of 4-amino-2-methyl-5-pyrimidinemethanol (HMP), a degradation product of thiamin that can be generated by thiaminase enzymes. The salvaged HMP is phosphorylated to form 4-amino-2-methyl-5-(diphosphooxymethyl)pyrimidine, which is incorporated into the de novo thiamin biosynthetic pathway [PMID 18054064]. In most cases the salvage reaction is catalyzed by the biosynthetic enzyme that catalyzes the following reaction, which is part of the de novo pathway.

Reaction steps:
1. ATP + 4-amino-2-methyl-5-pyrimidinemethanol => H+ + ADP + 4-amino-2-methyl-5-(phosphooxymethyl)pyrimidine (EC 2.7.1.49; OHMETPYRKIN-RXN)
   enzyme: 4-amino-2-methyl-5-hydroxymethylpyrimidine kinase, encoded by TH1 (AT1G22940); located in chloroplast; evidence: PMID 17174261, 15326535, 9700068, 10382260, 16826377, 16666289, 17696876. Note: The TH1 gene encodes a multifunctional, chloroplast-localized protein capable of catalyzing several sequential steps in thiamine (vitamin B1) biosynthesis [PMID 17174261]. First, it leads to the production of 4-amino-2-methyl-5-(diphosphooxymethyl)pyrimidine (HMP-PP) the pyrimidine heterocyclic subunit of thiamine. Then it catalyzes the condensation of HMP-PP and 4-methyl-5-(2-phosphooxyethyl)thiazole (HET-P) to form thiamine phosphate (TMP) [PMID 17174261, 16666289]. TH1 can also phosphorylate 4-amino-2-methyl-5-pyrimidinemethanol (HMP), to generate HMP-P [PMID 17174261], but the biological relevance of this reaction remains unknown because the THIC enzyme can produce HMP-P directly from the 5-amino-1-(5-phospho-β-D-ribosyl)imidazole (AIR) precursor [PMID 15326535]. th1 mutants are thiamine auxotrophs that remain incapable of producing TMP even when supplied with exogenous HMP-PP or HET-P [PMID 16666289, 17174261]. Because vitamin B1 is a required cofactor for many enzymes involved in primary metabolism, TH1, a single copy enzyme, is essential for viability. TH1 in Arabidopsis and other plants [PMID 9700068] differs from related biosynthetic enzymes in E.coli and yeast. Three different proteins provide the comparable kinase (PdxK, ThiD) and pyrophosphorylase (ThiE) activities in E.coli (rev. in [PMID 10382260]). Meanwhile, S. cerevisiae has a bifunctional enzyme, but, instead of combining an N-terminal HMP-P kinase and with a C-terminal TMPPase activity like TH1 [PMID 9700068], the yeast enzyme (Thi6) brings together an N-terminal TMPPase activity with a C-terminal HET kinase activity (rev in [PMID 16826377]). TMPPase activity was first associated with a ~100 kD peak isolated purified from Arabidopsis extracts using gel filtration [PMID 16666289], but the predicted molecular weight of the TH1 monomer is ~56 kD. Studies on the Zea mays homolog thi3 suggest that it may exist as a dimer [PMID 17696876]. Further experiments will be needed to determine whether TH1 is enzymatically active as a monomer or part of a complex.
   enzyme: hydroxymethylpyrimidine kinase, encoded by AT4G28706
2. 4-amino-2-methyl-5-(phosphooxymethyl)pyrimidine + ATP => 4-amino-2-methyl-5-(diphosphooxymethyl)pyrimidine + ADP (EC 2.7.4.7; PYRIMSYN3-RXN)
   enzyme: 4-amino-2-methyl-5-hydroxymethylpyrimidine phosphate kinase, encoded by TH1 (AT1G22940); located in chloroplast; evidence: PMID 17174261, 15326535, 9700068, 10382260, 16826377, 16666289, 17696876. Note: The TH1 gene encodes a multifunctional, chloroplast-localized protein capable of catalyzing several sequential steps in thiamine (vitamin B1) biosynthesis [PMID 17174261]. First, it leads to the production of 4-amino-2-methyl-5-(diphosphooxymethyl)pyrimidine (HMP-PP) the pyrimidine heterocyclic subunit of thiamine. Then it catalyzes the condensation of HMP-PP and 4-methyl-5-(2-phosphooxyethyl)thiazole (HET-P) to form thiamine phosphate (TMP) [PMID 17174261, 16666289]. TH1 can also phosphorylate 4-amino-2-methyl-5-pyrimidinemethanol (HMP), to generate HMP-P [PMID 17174261], but the biological relevance of this reaction remains unknown because the THIC enzyme can produce HMP-P directly from the 5-amino-1-(5-phospho-β-D-ribosyl)imidazole (AIR) precursor [PMID 15326535]. th1 mutants are thiamine auxotrophs that remain incapable of producing TMP even when supplied with exogenous HMP-PP or HET-P [PMID 16666289, 17174261]. Because vitamin B1 is a required cofactor for many enzymes involved in primary metabolism, TH1, a single copy enzyme, is essential for viability. TH1 in Arabidopsis and other plants [PMID 9700068] differs from related biosynthetic enzymes in E.coli and yeast. Three different proteins provide the comparable kinase (PdxK, ThiD) and pyrophosphorylase (ThiE) activities in E.coli (rev. in [PMID 10382260]). Meanwhile, S. cerevisiae has a bifunctional enzyme, but, instead of combining an N-terminal HMP-P kinase and with a C-terminal TMPPase activity like TH1 [PMID 9700068], the yeast enzyme (Thi6) brings together an N-terminal TMPPase activity with a C-terminal HET kinase activity (rev in [PMID 16826377]). TMPPase activity was first associated with a ~100 kD peak isolated purified from Arabidopsis extracts using gel filtration [PMID 16666289], but the predicted molecular weight of the TH1 monomer is ~56 kD. Studies on the Zea mays homolog thi3 suggest that it may exist as a dimer [PMID 17696876]. Further experiments will be needed to determine whether TH1 is enzymatically active as a monomer or part of a complex.

Genes (2): TH1, AT4G28706
